Curated chemical-gene interactions, Comparative Toxicogenomics Database
Organism: Rattus norvegicus

The compound results in increased expression of mRNA:
- Akap5, Birc3, BN, Bst2, C3, Ccl2, Ccl20, Ccl7, Cfb, Chi3l1, Cntf, Col15a1, Col26a1, Crh, Csf1, Cxcl1, Cxcl10, Cxcl11, Cxcl12, Cxcl13, Cxcl16, Dcn, Fgr, Gbp2, Ifit3, Il1a, Il7, Irf7, Isg15, Itga11, Itgal, Lcn2, Loxl1, Ltb, Mmp2, Mx1, Mx2, Nfkbia, Oasl, Pf4, Psmb9, Ptx3, Reln, S100a8, Slc11a1, Sod2, Tlr2, Tnfrsf9, Vcam1 (PMID 36032789)

The compound results in decreased expression of mRNA:
- Acan, Adamts14, Apln, Cckbr, Ednrb, Fbln5, Grem1, Has1, Hcrtr1, Lamb3, Lox, Loxl2, Mas1, Mmp9, Nid2, Nts, P4ha2, Prlhr, Sema3a, Sorcs3, Vegfa (PMID 36032789)

The compound affects the expression of mRNA:
- Adamtsl3, Bdnf, Bgn, Cacna1e, Clstn2, Col3a1, Crlf1, Grin2a, Grin2b, Grm1, Grm3, Htr2a, Lamc2, Nppc, Pthlh, Scg2, Slc8a2, Spp1, Vgf, Wnt10a (PMID 36032789)
- Crh (PMID 18819432)

The compound results in increased expression of protein:
- Fos (PMID 7970238)
- Pdyn (PMID 19200067)

The compound binds to protein:
- Oprd1, Oprk1 (PMID 35477798)

Interactions in context:
- ABCB1 protein results in increased susceptibility to the compound (PMID 29669042)
- [the compound binds to and results in increased activity of OPRM1 protein] which results in increased activity of ARRB2 protein (PMID 35477798)
- the compound inhibits the reaction [Potassium Chloride results in increased secretion of CALCA protein] (PMID 27030709)
- Naloxone inhibits the reaction [the compound inhibits the reaction [Potassium Chloride results in increased secretion of CALCA protein]] (PMID 27030709)
- [fluanisone co-treated with the compound co-treated with Midazolam] inhibits the reaction [GAST protein results in increased secretion of Histamine] (PMID 10864877)
- the compound binds to and results in increased activity of OPRM1 protein (PMID 35477798)

Effects on cell and tissue processes:
- the compound results in decreased behavioral response to pain, in Body Regions (PMID 35449307, 35477798)
- the compound results in decreased chemical synaptic transmission, in Ganglia, Sympathetic (PMID 6122334)
- Nalorphine inhibits the reaction [the compound results in decreased chemical synaptic transmission], in Ganglia, Sympathetic (PMID 6122334)
- Naloxone inhibits the reaction [the compound results in decreased chemical synaptic transmission], in Ganglia, Sympathetic (PMID 6122334)
- the compound results in increased leukocyte tethering or rolling, in Skin (PMID 9527521)
- the compound results in decreased righting reflex (PMID 29669042)
- tariquidar promotes the reaction [the compound results in decreased righting reflex] (PMID 29669042)
- the compound results in decreased temperature homeostasis, in Body Regions (PMID 35449307, 35477798)
- [ABCB1 protein affects xenobiotic transport across blood-brain barrier] which results in increased abundance of the compound, in Brain (PMID 29669042)

Compound: Fentanyl (MeSH D005283)
